Organism: Homo sapiens

Receptors in cell-cell communication lists:
- AXL (Tyrosine-protein kinase receptor UFO): listed by CellPhoneDB (via LIANA), LIANA consensus

Ligand: IL15RA
Protein name: Interleukin-15 receptor subunit alpha